Pathway: N-acetylmuramate degradation
Organism: Salmonella typhimurium (strain LT2 / SGSC1412 / ATCC 700720)

Class: Amino-sugar metabolism

Member: N-acetylmuramic acid 6-phosphate etherase, gene murQ (STM2571), UniProt Q8ZN25, EC 4.2.1.126
  N-acetyl-D-muramate 6-phosphate + H2O = N-acetyl-D-glucosamine 6-phosphate + (R)-lactate [RHEA:26410]
  Function: Specifically catalyzes the cleavage of the D-lactyl ether substituent of MurNAc 6-phosphate, producing GlcNAc 6-phosphate and D-lactate. Together with AnmK, is also required for the utilization of anhydro-N-acetylmuramic acid (anhMurNAc) either imported from the medium or derived from its own cell wall murein, and thus plays a role in cell wall recycling.
  Evidence for the pathway: by sequence model
